safingol
Cavia porcellus, Comparative Toxicogenomics Database, MeSH C005682

Effects on cell and tissue processes:
- [Sarin affects sphingolipid metabolic process] which results in decreased abundance of safingol, in Hippocampus (PMID 33253782)
